Operon: luxS
Organism: Escherichia coli K-12 MG1655
Source: RegulonDB 14.5
Location: 2814218-2814733, reverse strand
Promoter sequences: the transcription start is the capital letter

Genes in order:
1. luxS (b2687): S-ribosylhomocysteine lyase

Transcription units:
- luxS, from promoter luxSp1 (sigma38), start -332 from luxS, sequence tgcttcgataatcccgatctgactttctctgcccgtatcttaaggtctatgattgatactGgtattggcggaacaggcaaa. Strong evidence, PMID 18978044, 20976191, 31147809.
- luxS, from promoter luxSp2, start -83 from luxS, sequence agaaaaaggccactcgtgagtggccaaaatttcatctctgaattcagggatgatgataacAaatgcgcgtctttcatatac; activated by UvrY-phosphorylated; repressed by CyaR. Strong evidence, PMID 18978044, 20976191, 31147809.
